PAX3 (Homo sapiens): relations recorded in Comparative Toxicogenomics Database
Gene-to-gene relations here were derived automatically, often by joining two papers through a shared chemical. They need not mean that one gene acts on the other.

PAX3 has its expression controlled by NOG [PMID 27188386].
PAX3 has its state changed by ALDH1A1 [PMID 17229153, 27793605]; ALDH1A2 [PMID 10862743, 12547725, 16166285, 16368932, 16818722, 16982809 and 4 more]; ALDH1A3 [PMID 16207763, 16836633, 17229153, 17473173, 17526768, 18831967 and 1 more]; CYP26A1 [PMID 17229153, 18059332]; CYP26B1 [PMID 17229153, 29379198]; HCAR2 [PMID 16386710, 17229153]; HCAR3 [PMID 16386710, 17229153]; HMOX1 [PMID 17229153, 21660147]; PPARG [PMID 17229153]; PTGDS [PMID 16386710, 17229153]; PTGS1 [PMID 16386710, 17229153]; RDH10 [PMID 16982809, 17229153]; SDR16C5 [PMID 17229153, 27793605].
PAX3 is affected by 2,3,7,8-tetrachlorodibenzodioxine [PMID 11007951]; 2,4-di-tert-butylphenol [PMID 36682590]; 5-fluorouracil [PMID 31711903]; CGP 52608 [PMID 28238834]; CHIR 99021 [PMID 31711903, 36682590]; FR900359 [PMID 37730182]; Resveratrol [PMID 23557933]; S-(1,2-dichlorovinyl)-L-cysteine [PMID 35811015]; abacavir [PMID 31711903]; aflatoxin B1 [PMID 27153756, 30157460]; all-trans-retinoic acid [PMID 17229153, 21934132, 31711903]; amiodarone [PMID 19774075]; arsenite(3-) [PMID 23974009]; belinostat [PMID 26272509, 27188386]; benzo[a]pyrene [PMID 27901495]; bis(2-ethylhexyl) phthalate [PMID 31163220]; bisphenol A [PMID 31601247]; caffeine [PMID 31711903]; copper(II) sulfate [PMID 19549813]; cycloheximide [PMID 11007951]; dabigatran [PMID 31711903]; dexamethasone [PMID 34742744]; dorsomorphin [PMID 27188386]; entinostat [PMID 26272509, 27188386]; ethylene glycol [PMID 31711903].
PAX3 is affected by folic acid [PMID 21867686, 25629700]; glycolic acid [PMID 31711903]; lipopolysaccharide [PMID 35811015]; lithium chloride [PMID 19101580]; methylmercury chloride [PMID 28001369, 34328791]; mono(2-ethylhexyl) phthalate [PMID 31711903]; nilotinib [PMID 31711903]; panobinostat [PMID 26272509, 27188386]; penicillin [PMID 31711903]; phenylmercury acetate [PMID 26272509, 27188386]; phenytoin [PMID 9118846, 31711903]; propanal [PMID 26079696]; sodium arsenite [PMID 28589171]; streptomycin [PMID 31711903]; sunitinib [PMID 31533062]; thalidomide [PMID 31711903]; trichostatin A [PMID 24935251, 26272509, 27188386]; valproic acid [PMID 19101580, 24383497, 24935251, 26272509, 27188386, 28001369 and 1 more]; vorinostat [PMID 26272509, 27188386].
PAX3 is in a complex with DPYSL2; RORA.